Reaction catalysed:
- 2-[(L-alanin-3-ylcarbamoyl)methyl]-2-hydroxybutanedioate + H(+) = 2-[(2-aminoethylcarbamoyl)methyl]-2-hydroxybutanedioate + CO2
Rhea reactions: 2-[(L-alanin-3-ylcarbamoyl)methyl]-2-hydroxybutanedioate + H(+) = 2-[(2-aminoethylcarbamoyl)methyl]-2-hydroxybutanedioate + CO2 (RHEA:59120)
Cofactors recorded on its proteins: pyridoxal 5'-phosphate (1)
Pathways recorded on its proteins:
- Siderophore biosynthesis (1)

Swiss-Prot proteins (1 in 1 organisms):
- Staphylococcus aureus (strain NCTC 8325 / PS 47): sbnH (Q2G1M6)

This is EC 4.1.1.117, 2-[(L-alanin-3-ylcarbamoyl)methyl]-2-hydroxybutanedioate decarboxylase.
Class: Lyases (EC 4.-.-.-) > Carbon-carbon lyases (EC 4.1.-.-) > Carboxy-lyases (EC 4.1.1.-)
Comments:
- The enzyme, characterized from the bacterium Staphylococcus aureus, participates in the biosynthesis of the siderophore staphyloferrin B.
